Parapyruvate (cpd02570) in ModelSEED biochemistry

formula C6H6O6, charge -2, mass 174.0; SMILES CC(O)(CC(=O)C(=O)[O-])C(=O)[O-]; InChIKey YRWAMSXHYBBHFL-UHFFFAOYSA-L

Synonyms: 2-hydroxy-2-methyl-4-oxopentanedioate; 4-Hydroxy-4-methyl-2-oxoglutarate; 4-hydroxy-4-methyl-2-oxoglutarate; 4-hydroxy-4-methyl-2-oxoglutarate dianion

KEGG C06033; ChEBI 58276

Formed in:
- H2O + 4-Hydroxy-4-methylglutamate => NH3 + 2 H+ + Parapyruvate (rxn03441)
Consumed in:
- Parapyruvate <=> 2 Pyruvate (rxn00004, EC 4.1.3.17)
- H2O + Parapyruvate => CO2 + 2 H+ + D-Citramalate (rxn02806)
- Parapyruvate <=> H2O + 4-Carboxy-2-oxo-4-pentanoate (rxn03054, EC 4.2.1.-)
- Parapyruvate <=> H2O + 4-Methylene-2-oxoglutarate (rxn03442, EC 4.2.1.-)